Pyridoxine 5'-phosphate biosynthesis in Escherichia coli O127:H6 (strain E2348/69 / EPEC)

Class: Cofactor biosynthesis

Sub-pathway: pyridoxine 5'-phosphate from D-erythrose 4-phosphate
Step 1 of 5: D-erythrose-4-phosphate dehydrogenase, gene epd (E2348C_3174), UniProt B7UHW9, EC 1.2.1.72
  D-erythrose 4-phosphate + NAD(+) + H2O = 4-phospho-D-erythronate + NADH + 2 H(+) [RHEA:12056]
  Location: Cytoplasm
  Evidence for the pathway: by sequence model
Step 2 of 5: Erythronate-4-phosphate dehydrogenase, gene pdxB (E2348C_2460), UniProt B7UFX8, EC 1.1.1.290
  4-phospho-D-erythronate + NAD(+) = (R)-3-hydroxy-2-oxo-4-phosphooxybutanoate + NADH + H(+) [RHEA:18829]
  Location: Cytoplasm
  Evidence for the pathway: by sequence model
Step 3 of 5: Phosphoserine aminotransferase, gene serC (E2348C_0900), UniProt B7UMZ3, EC 2.6.1.52
  O-phospho-L-serine + 2-oxoglutarate = 3-phosphooxypyruvate + L-glutamate [RHEA:14329]
  4-(phosphooxy)-L-threonine + 2-oxoglutarate = (R)-3-hydroxy-2-oxo-4-phosphooxybutanoate + L-glutamate [RHEA:16573]
  Cofactors: pyridoxal 5'-phosphate
  Location: Cytoplasm
  Function: Catalyzes the reversible conversion of 3-phosphohydroxypyruvate to phosphoserine and of 3-hydroxy-2-oxo-4-phosphonooxybutanoate to phosphohydroxythreonine.
  Evidence for the pathway: by sequence model
